The glucuronides are then mostly excreted out of the body via the bile ducts into the intestine, through apocrine secretions, and through the bladder into the urinary tract. The conjugated compounds are typically much more water soluble than the respective aglycones and are often biochemically and biologically inactive. The glucuronidation and excretion of such compounds have thus often been described as detoxification.
In the intestine and on the skin, large populations of commensal and symbiotic microorganisms have access to the diverse glucuronides, and some have evolved the ability to metabolize these compounds. The enterobacterium Escherichia coli colonizes all known vertebrates. Most E. coli strains living in natural environments possess β-d-glucuronidase (EC 3.2.1.31) and are able to acquire glucuronides as nutrients. β-d-Glucuronidase is an intracellular hydrolase that catalyzes the hydrolysis of β-d-glucuronides within the cytoplasm of E. coli. The glycone released can then be used as a carbon source. Almost any aglycone conjugated in a hemiacetal linkage to the C-1 hydroxyl of glucuronate in the β-configuration can be cleaved by β-d-glucuronidase, except for some thio-β-d-glucuronides.
Some strains of B. subtilis can use glucuronate and galacturonate as primary carbon sources. Polymethylgalacturonate, or pectin, is a constituent of plant cell walls and thus is found in the soil. Extracellular pectate lyases, produced by Erwinia chrysanthemi and many other bacteria, including B. subtilis, convert pectin into oligogalacturonate. Oligogalacturonate can be metabolized into D-galacturonate by enzymes produced by Erwinia sp. In addition, free galacturonate and glucuronate enter Escherichia coli and Erwinia sp. via the exuT transport system.
The uxuA, uxuB, uxaA, uxaB, and uxaC genes of E. coli and E. chrysanthemi encode enzymes that degrade intracellular galacturonate and glucuronate into 2-keto 3-deoxygluconate (KDG), which is further metabolized to pyruvate and 3-phosphoglyceraldehyde. The expression of these genes, including exuT, is negatively regulated by the exuR gene product in these organisms.

Literature:
D-galacturonic acid catabolism in microorganisms and its biotechnological relevance. Richard P Applied microbiology and biotechnology 2009 Mar, PMID 19159926
A 35.7 kb DNA fragment from the Bacillus subtilis chromosome containing a putative 12.3 kb operon involved in hexuronate catabolism and a perfectly symmetrical hypothetical catabolite-responsive element. Rivolta C Microbiology (Reading, England) 1998 Apr, PMID 9579062
The regulatory region of the uxuAB operon in Escherichia coli K12. Blanco C Molecular & general genetics : MGG 1986 Jan, PMID 3083215
At the periphery of the amidohydrolase superfamily: Bh0493 from Bacillus halodurans catalyzes the isomerization of D-galacturonate to D-tagaturonate. Nguyen TT Biochemistry 2008 Jan 29, PMID 18171028
Regulation of hexuronate system genes in Escherichia coli K-12: multiple regulation of the uxu operon by exuR and uxuR gene products. Robert-Baudouy J Journal of bacteriology 1981 Jan, PMID 7007313
The glucuronic acid utilization gene cluster from Bacillus stearothermophilus T-6. Shulami S Journal of bacteriology 1999 Jun, PMID 10368143
Regulation of Escherichia coli K-12 hexuronate system genes: exu regulon. Portalier R Journal of bacteriology 1980 Sep, PMID 6997263
Regulation of hexuronate utilization in Bacillus subtilis. Mekjian KR Journal of bacteriology 1999 Jan, PMID 9882655

These are the curators' notes on the SEED subsystem D-Galacturonate and D-Glucuronate Utilization.